Caption: Genome damage affects embryo programming. Both environmental and endogenous factors can cause DNA breaks. Double-strand breaks (DSBs), which are mainly repaired by the homologous recombination pathway in early developing embryos, have more severe consequences on embryo development and viability. If not repaired, DSBs may result in cell cycle arrest, cell apoptosis and embryo death. This figure was assembled using Biorender.
Paper: Chromatin role in early programming of embryos. Mariana Priotto de Macedo, et al. Anim Front. 2021 Dec;11(6):57-65. PMC8683133, F3
Pathway figure: Chromatin role in early programming of embryos
